Ortholog: tubulin gamma
KEGG ortholog K10389
Symbol: TUBG

Pathways
Motor proteins (map04814)
Human papillomavirus infection (map05165)

Diseases
Complex cortical dysplasia with other brain malformations (H01881)

Functional classification
KEGG Orthology (KO) > Brite Hierarchies > Protein families: genetic information processing > Chromosome and associated proteins
KEGG Orthology (KO) > Brite Hierarchies > Protein families: signaling and cellular processes > Cytoskeleton proteins
Chromosome and associated proteins > Eukaryotic type > Centrosome formation proteins > Microtubules and associated factors > gamma-tubulin ring complex
Cytoskeleton proteins > Eukaryotic cytoskeleton proteins > Microtubules > Tubulins

Genes in model organisms
Homo sapiens (human): TUBG2, TUBG1
Mus musculus (house mouse): Tubg1, Tubg2
Drosophila melanogaster (fruit fly): gammaTub37C, gammaTub23C
Caenorhabditis elegans (nematode): tbg-1
Saccharomyces cerevisiae (budding yeast): TUB4
Arabidopsis thaliana (thale cress): TUBG1, GCP2
Rattus norvegicus (rat): Tubg1, Tubg2
Danio rerio (zebrafish): tubg1
Schizosaccharomyces pombe (fission yeast): gtb1
Oryza sativa japonica (Japanese rice): P0676G05.6

Cross-references
GO: 0005874

References
O'Toole E et al. The role of gamma-tubulin in centrosomal microtubule organization. PLoS One 7:e29795 (2012) doi:10.1371/journal.pone.0029795
Tavosanis G et al. Essential role for gamma-tubulin in the acentriolar female meiotic spindle of Drosophila. EMBO J 16:1809-19 (1997) PMID:9155007
Wise DO et al. The gamma-tubulin gene family in humans. Genomics 67:164-70 (2000) doi:10.1006/geno.2000.6247
